# MGC157324 protein (gene MGC157324, UniProt A4IFV3, BMDBP01743)

Organism: Bos taurus
Type: enzyme
General function: Involved in nucleic acid binding

## Associated metabolites
trans-Aconitic acid; Zinc